Comparative transcriptome analysis of Trichoderma reesei reveals different gene regulatory networks induced by synthetic mixtures of glucose and Beta-disaccharide
Comparative transcriptome analysis of Trichoderma reesei reveals different gene regulatory networks induced by synthetic mixtures of glucose and β-disaccharide. Yonghao Li, et al. Bioresour Bioprocess. 2021 Dec;8(1):57. PMC10991369, F6

Differential transcription of genes involved in protein processing in the endoplasmic reticulum (ER). With the KEGG annotation result for ER, we also performed pathway functional enrichment using phyper, a function of R. Then, we calculated the false discovery rate (FDR) for each p-value; in general, the terms for which FDR was not larger than 0.05 were defined as significantly enriched

Possible Homo sapiens genes, matched automatically to the figure's text: SEC62, 100187907, SVIP, SEC13, ATF6
